# KDM2A (lysine demethylase 2A)

Organism: Homo sapiens
Source: PhosphoSitePlus regulatory sites

Modified sites with a known effect (1):
- T632 phosphorylation: EVDQNEEtQDFEKKL | domain PHD_4 | function: molecular association, regulation | process: DNA repair, induced | other binding: DNA (disrupted) | PMID 25823024

Protein type: DEMETHYLASE; Demethylase; EC 1.14.11.27; Oxidoreductase
UniProt: Q9Y2K7
